2-phenylethyl beta-D-glucopyranoside (cpd33507) in ModelSEED biochemistry

formula C14H20O6, charge 0, mass 284.308; SMILES OC[C@H]1OC(OCCc2ccccc2)[C@H](O)[C@@H](O)[C@@H]1O; InChIKey MLRIJUWUQTVDQE-RQICVUQASA-N

MetaCyc CPD-14528

Formed in:
- UDP-glucose + 2-phenylethanol <=> UDP + H+ + 2-phenylethyl beta-D-glucopyranoside (rxn48549)
Consumed in:
- H2O + 2-phenylethyl beta-D-glucopyranoside <=> D-Glucose + 2-phenylethanol (rxn47265)